Formation of the beta-catenin:TCF transactivating complex

Organism: Homo sapiens
Source: Reactome R-HSA-201722; GO: beta-catenin-TCF complex assembly (GO:1904837)

Parent pathway: TCF dependent signaling in response to WNT
Contains the pathways:
- Binding of TCF/LEF:CTNNB1 to target gene promoters

Once in the nucleus, beta-catenin is recruited to WNT target genes through interaction with TCF/LEF transcription factors. This family, which consists of TCF7 (also known as TCF1), TCF7L1 (also known as TCF3), TCF7L2 (also known as TCF4) and TCF7L3 (also known as LEF1), are HMG-containing transcription factors that bind to the WNT responsive elements in target gene promoters (reviewed in Brantjes et al, 2002). In the absence of WNT signal, TCF/LEF proteins recruit Groucho/TLE repressors to inhibit transcription; upon WNT stimulation, beta-catenin can displace Groucho/TLE from TCF/LEF proteins to initiate transcriptional activation (reviewed in Chen and Courey, 2000). Although this model for WNT-dependent activation of target genes is widely accepted, it is important to note that TCF/LEF proteins are not redundant and can contribute to WNT target gene expression in a number of different ways (reviewed in Brantjes et al, 2002; MacDonald et al, 2009). In particular, TCF7L1 (TCF3) is thought to have a more pronounced repressor function than other TCF/LEF family members. A couple of recent studies in Xenopus and mammalian cells show that WNT- and beta-catenin-dependent phosphorylation of TCF7L1(TCF3) promotes its dissociation from the promoter of target genes and allows gene expression through relief of this repression activity (Hikasa et al, 2010; Hikasa et al, 2011).
The role of beta-catenin at WNT promoters hinges upon its ability to act as a scaffold for the recruitment of other proteins. The structure of beta-catenin consists of 12 imperfect ARM repeats (R1-12) flanked by an N-terminal and C-terminal extension (NTD and CTD respectively), with a conserved Helix C located between R12 and the CTD. Nuclear beta-catenin interacts with TCF/LEF at WNT target genes through ARM domains 3-9 (Graham et al, 2000; Poy et al, 2001; Xing et al, 2008). The N and the C terminal regions are important for the recruitment of transcriptional activator and repressors that contribute to WNT target gene expression (reviewed in Mosimann et al, 2009; Valenta et al, 2012). The N-terminal ARM domains 1-4 recruit the WNT-pathway specific activators BCL9:PYGO while the C-terminal region (R11-CTD) interacts with a wide range of general transcriptional activators that are involved in chromatin remodelling and transcription initiation. These include HATs such as P300, CBP and TIP60, histone methyltransferases such as MLL1 and 2, SWI/SNF factors BRG1 and ISWI and components of the PAF complex (reviewed in Mosimann et al, 2009; Valenta et al, 2012). Although many binding partners have been identified for the C-terminal region of beta-catenin, in many cases the timing and relationship of these interactions and indeed, the exact complex composition remains to be elucidated. Moreover, because many of the interacting partners appear to bind to overlapping regions of beta-catenin, it is unlikely that they all bind simultaneously. For simplicity, the interactions have been depicted as though they occur independently of one another; more accurately they are likely to cycle successively on and off beta-catenin to promote an active chromatin structure (reviewed in Willert and Jones, 2006; Valenta et al, 2012).
Evidence (PubMed): 10831834, 20951344, 21285352, 22617422, 19305417, 19619488, 11136974, 11713476, 18334222, 16751178, 11934263

Steps in order:

(1) Beta-catenin displaces TLE:HDAC1 from TCF/LEF
TCF7 (TCF1), LEF1, TCF7L1 (TCF3) and TCF7L2 (TCF4) are HMG box-containing DNA-binding proteins that recognize WNT-responsive elements (WREs) in the promoters of WNT target genes. The WRE consensus sequence is CCTTTGWW, where W represents either T or A (reviewed in Brantjes et al, 2002). In the absence of a WNT signal, promoter-bound TCF/LEF is bound by one of four Groucho homologues, TLE1, 2, 3 or 4 (Levanon et al, 1998; Brantjes et al, 2001; Daniels and Weis, 2005). Groucho/TLE proteins are co-repressors for a variety of DNA-binding transcription factors and mediate repression at least in part through their interaction with histone deacetylases such as RPD3/HDAC1 (Arce et al, 2009; Brantjes et al, 2001; Chen et al, 1999; reviewed in Chen and Courey, 2000). Groucho proteins have been shown to homo-tetramerize through a glutamine rich Q domain at the N-terminus, and this oligomerization is required for repression. The Q domain is also sufficient for interaction with TCF/LEF proteins (Brantjes et al, 2001; Chen et al, 1998; Pinto and Lobe, 1996; Song et al, 2004). Studies with purified proteins have shown that human TLE1 and 2 bind to an amino-terminal truncated form of LEF1(69-397) with an affinity comparable to that for full length LEF1 (Daniels and Weis, 2005)
Evidence suggests that upon activation of the WNT pathway, TLE proteins are displaced from TCF/LEF complexes by competition with nuclear beta-catenin. A primary N-terminal beta-catenin binding site has been defined on TCF/LEF. Beta-catenin binds this region of TCF/LEF through ARM domains 3-8; beta-catenin residues D19 and E27 are essential for this interaction (van de Wetering et al, 1997; Graham et al, 2000). The beta-catenin binding site on TCF/LEF does not overlap with the putative TLE binding site and is not required for TLE binding (Daniels and Weis, 2005; Poy et al, 2001; Graham et al, 2000; von Kries et al, 2000; Omer et al, 1999; Korinek et al, 1998; Behrens et al, 1996; Molenaar et al, 1996, van de Wetering et al, 1997). Limited proteolysis and competition studies with purified proteins suggests that TLEs and beta-catenin share a secondary C-terminal binding site on LEF-1; competition for this binding site is proposed to trigger the switch from repressive to activating complexes at the promoters of WNT target genes, though this may not be universally true at all WNT-responsive promoters (Daniels and Weis, 2005).
Reaction: TCF/LEF:TLE:HDAC1 + CTNNB1 → TLE tetramer + TCF/LEF:CTNNB1 + HDAC1
Location: nucleoplasm
Where:
  TCF/LEF:TLE:HDAC1 = complex of TLE:HDAC1, TCF/LEF
  TLE:HDAC1 = complex of TLE tetramer, HDAC1
  TLE tetramer = any of TLE1 tetramer, TLE2 tetramer, TLE3 tetramer, TLE4 tetramer
  TLE1 tetramer = complex of 4 TLE1
  TLE2 tetramer = complex of 4 TLE2
  TLE3 tetramer = complex of 4 TLE3
  TLE4 tetramer = complex of 4 TLE4
  TCF/LEF = any of TCF7L2, LEF1, TCF7, TCF7L1
  TCF/LEF:CTNNB1 = complex of TCF/LEF, CTNNB1
Evidence (PubMed): 8756721, 9118222, 15768032, 10080941, 11713476, 8955148, 8757136, 10831834, 9819412, 9488439, 10485845, 11136974, 15121853, 9751710, 11934263, 19460168
Follows, from another pathway: Beta-catenin translocates to the nucleus (in TCF dependent signaling in response to WNT)
Leads to: step 8, step 2, step 9, step 5, step 7
Leads on, in another pathway, to: TBX6 and LEF1:CTNNB1 bind the DLL1 gene (in Formation of paraxial mesoderm); TCF/LEF:CTNNB1 bind canonical WNT target promoters (in Ca2+ pathway); MSGN1 and LEF1:CTNNB1 bind the DLL1 gene in presomitic mesoderm (in Somitogenesis); TCF:Beta-catenin binds SOX proteins (in Deactivation of the beta-catenin transactivating complex); CTNNB1 binding to CD274 gene (in Regulation of PD-L1(CD274) transcription); TBX6 and LEF1:CTNNB1 bind the MSGN1 gene (in Formation of paraxial mesoderm); XIAP binds TLE (in Deactivation of the beta-catenin transactivating complex); Expression of NOTO in axial mesoderm (in Formation of axial mesoderm)

(2) Beta-catenin:TCF associates with BCL9 and PYGO
Once tethered at WNT promoters, beta-catenin is a scaffold for the recruitment of a variety of transcriptional activators. The C-terminal end of beta-catenin interacts with a wide range of general transcriptional activators and chromatin remodelers, while the N-terminal region recruits more WNT-specific activators including BCL9 and Pygopus (reviewed in Jessen et al, 2008). BCL9 proteins (2 in vertebrates, BCL9 and BCL9L) interact with both beta-catenin and the putative activator Pygo (also 2 in vertebrates, Pygo1 and Pygo2) and in this way function as a bridging molecule to promote WNT-dependent transcription (reviewed in Valenta et al, 2012).
BCL9 was identified as the gene overexpressed in a B cell acute lymphoblastic leukemia cell line (Willis et al, 1998) and was subsequently found to be homologous to Legless (Lgs), a Drosophila gene identified in a number of screens for components of the WNT signalling pathway (Kramps et al, 2002; Belenkaya et al, 2002; Thompson et al, 2002). Lgs and BCL9 have no recognizable protein motifs and share sequence similarity only in three short stretches of 30 amino acids termed homology domains (HD) 1-3 (Kramps et al, 2002; reviewed in Valenta et al, 2012). HD1 mediates the interaction with the N-terminal ARM domain of beta-catenin while HD2 is required for the recruitment of Pygo through its C-terminal plant homology domain (PHD) (Kramps et al, 2002; Sampietro et al, 2006, Sierra et al, 2006). Replacement of the PHD domain of Pygo with the beta-catenin-interacting HD2 domain of Lgs rescues the phenotype of both lgs and pygo deletion in Drosophila suggesting that the primary role of Lgs is the recruitment of Pygo (Kramps et al, 2002). Transcriptional activation by Pygo depends on the conserved tripeptide NPF in the N-terminal homology domain (NHD) (Kramps et al, 2002; Hoffmans and Basler, 2004; Hoffmans et al, 2005; Städeli and Basler, 2005).
In Drosophila, Lgs is essential for Wg signalling, and deletion of either Lgs or Pygo phenocopies armadillo (the Drosophila beta-catenin homologue) null mutants (Kramps et al, 2002; Thompson et al, 2002). In mammals, the requirement and roles for BCL9 and Pygo are both less strict and less completely understood. Unlike in Drosophila, disruption of the BCL9/Pygo branch in mammals has less impact on transcriptional activation than abrogation of beta-catenin-dependent signalling through the C-terminal tail (Valenta et al, 2011). Ablation of pygopus genes in mice does not phenocopy with loss of Wnt signaling (Song et al, 2007; Schwab et al, 2007; Li et al, 2007), and disruption of the BCL9/BCL9L beta-catenin interaction results in embryonic lethality three days later than in the case of complete disruption of beta-catenin-dependent transcription (Valenta et al, 2011). Mammalian BCL9 also has Pygo-independent roles in WNT signaling and has been shown to interact directly with other transcriptional co-activators such as CBP/p300 or TRRAP/GCN5 through its C-terminus (Sustmann et al, 2008). Finally, the PHD of Pygo is able to bind methylated histones, which may contribute to context-specific roles of the protein (Gu et al, 2009; Fielder et al, 2008; Kessler et al, 2009; Gu et al, 2012).
Reaction: PYGO + TCF/LEF:CTNNB1 + BCL9 → TCF/LEF:CTNNB1:BCL9:PYGO
Location: nucleoplasm
Where:
  PYGO = any of PYGO1, PYGO2
  BCL9 = any of BCL9, BCL9L
  TCF/LEF:CTNNB1:BCL9:PYGO = complex of PYGO, BCL9, TCF/LEF, CTNNB1
Evidence (PubMed): 12163411, 15294866, 16005293, 22617422, 17425782, 19487454, 22186018, 16169192, 17428831, 19493659, 17458864, 18404694, 11988739, 16510874, 9490669, 18498752, 17052462, 22190459, 11955446, 18347063
Leads to: step 3

(3) Recruitment of MLL2 methyltransferase complex
A number of SET1-type complex proteins are pulled down from HeLa and SW480 extracts by a fragment of beta-catenin consisting of ARM repeats 11 and 12 and the adjacent C-terminal activation domain (Sierra et al, 2006). SET1 complexes are histone methyltransferases that promote H3K4 trimethylation in a manner that depends on prior ubiquitination of H2B; H3K4 is a mark associated with active chromatin (reviewed in Shilatifard, 2006). ChIP experiments show that SET1 complex members MLL2 (KMT2B), MEN1, RBBP5 and ASH2L cycle on and off the MYC promoter in vivo in a complex with BCL9, PYGO and beta-catenin. Recruitment of the SET proteins correlates with increased H3K4me3 and transcription of the MYC gene, and endogenous mMYC mRNA levels decline somewhat in the presence of MLL2 (KMT2B) siRNA. These data suggest that the C-terminal of beta-catenin interacts with a functional histone H3 methyltransferase complex that activates WNT-target gene transcription (Sierra et al, 2006).
Reaction: MLL2 complex:MEN1 + TCF/LEF:CTNNB1:BCL9:PYGO → TCF/LEF:CTNNB1:BCL9:PYGO:MLL2:MEN1 complex
Location: nucleoplasm
Where:
  MLL2 complex:MEN1 = complex of MEN1, MLL2 complex
  MLL2 complex = complex of MLL2 dimer, WRAD complex
  MLL2 dimer = complex of KMT2B(2-2062), KMT2B(2063-2715)
  WRAD complex = complex of ASH2L, RBBP5, DPY30, WDR5
  TCF/LEF:CTNNB1:BCL9:PYGO:MLL2:MEN1 complex = complex of PYGO, BCL9, MLL2 complex:MEN1, TCF/LEF, CTNNB1
Evidence (PubMed): 16756492, 16510874
Leads to: step 4
Leads on, in another pathway, to: APC promotes disassembly of beta-catenin transactivation complex (in Deactivation of the beta-catenin transactivating complex)

(4) MLL2 complex trimethylates H3K4 at the MYC gene
The recruitment of SET1-type complex MLL2, in association with MEN1, at the MYC enhancer correlates with increased H3K4 trimethylation in vivo, a mark associated with active chromatin (Sierra et al, 2006). Studies in yeast have shown that H3K4 trimethylation depends on previous H2B ubiquitination by Rad6 and Bre1, which in turn are recruited to DNA by the Paf1 complex (reviewed in Shilatifard, 2006). In this context, the identification of Paf1 components as interactors with the C-terminal activation domain of beta-catenin is intriguing (Sierra et al, 2006)
Reaction: 6 SAM + MYC gene: H2B K121ub nucleosome → MYC gene:H2B K121ub H3K4me3 nucleosome + 6 SAH
Location: nucleoplasm
Catalysed by: TCF/LEF:CTNNB1:BCL9:PYGO:MLL2:MEN1 complex, histone H3K4 methyltransferase activity (active unit: MLL2 dimer)
Where:
  SAM = S-adenosyl-L-methionine zwitterion
  MYC gene: H2B K121ub nucleosome = complex of Nucleosome with H2BK121ub, MYC gene
  Nucleosome with H2BK121ub = complex of 2 HIST1H4 (H4C1), 2 Histone H3, 2 Histone H2B K121ub, 2 Histone H2A
  Histone H3 = any of HIST2H3A (H3C15), H3F3A (H3-3A), HIST3H3 (H3-4), HIST1H3A (H3C1)
  Histone H2B K121ub = any of Ub-121-HIST1H2BK, Ub-121-HIST3H2BB, Ub-122-HIST1H2BA (H2BC1), Ub-121-HIST1H2BC (H2BC4), Ub-121-HIST1H2BD (H2BC5), Ub-121-HIST1H2BL, Ub-121-HIST1H2BN, Ub-121-HIST1H2BM, Ub-121-HIST1H2BB (H2BC3), Ub-121-HIST1H2BH (H2BC9), Ub-121-HIST1H2BO, Ub-121-HIST2H2BE, Ub-121-HIST1H2BJ, Ub-121-H2BFS (H2BC12L)
  Ub-121-HIST1H2BK: with ubiquitinylated lysine at 121
  Ub-121-HIST3H2BB: with ubiquitinylated lysine at 121
  Ub-122-HIST1H2BA (H2BC1): with ubiquitinylated lysine at 122
  Ub-121-HIST1H2BC (H2BC4): with ubiquitinylated lysine at 121
  Ub-121-HIST1H2BD (H2BC5): with ubiquitinylated lysine at 121
  Ub-121-HIST1H2BL: with ubiquitinylated lysine at 121
  Ub-121-HIST1H2BN: with ubiquitinylated lysine at 121
  Ub-121-HIST1H2BM: with ubiquitinylated lysine at 121
  Ub-121-HIST1H2BB (H2BC3): with ubiquitinylated lysine at 121
  Ub-121-HIST1H2BH (H2BC9): with ubiquitinylated lysine at 121
  Ub-121-HIST1H2BO: with ubiquitinylated lysine at 121
  Ub-121-HIST2H2BE: with ubiquitinylated lysine at 121
  Ub-121-HIST1H2BJ: with ubiquitinylated lysine at 121
  Ub-121-H2BFS (H2BC12L): with ubiquitinylated lysine at 121
  Histone H2A = any of Histone H2A-Bbd (H2AB1), HIST1H2AB (H2AC4), HIST1H2AJ, HIST1H2AD (H2AC7), HIST1H2AC (H2AC6), HIST2H2AA3, HIST2H2AC, H2AFJ (H2AJ), H2AFV (H2AZ2), H2AFX (H2AX)
  MYC gene:H2B K121ub H3K4me3 nucleosome = complex of Nucleosome with H2BK121ub and H3K4me3, MYC gene
  Nucleosome with H2BK121ub and H3K4me3 = complex of 2 HIST1H4 (H4C1), 2 Histone H2B K121ub, 2 Histone H2A, 2 H3K4me3
  H3K4me3 = any of Me3K5-HIST1H3A (H3C1), Me3K5-HIST2H3A (H3C15), Me3K5-H3F3A (H3-3A), Me3K5-HIST3H3 (H3-4)
  Me3K5-HIST1H3A (H3C1): with N6,N6,N6-trimethyl-L-lysine at 5
  Me3K5-HIST2H3A (H3C15): with N6,N6,N6-trimethyl-L-lysine at 5
  Me3K5-H3F3A (H3-3A): with N6,N6,N6-trimethyl-L-lysine at 5
  Me3K5-HIST3H3 (H3-4): with N6,N6,N6-trimethyl-L-lysine at 5
  SAH = S-adenosyl-L-homocysteine zwitterion
Evidence (PubMed): 16756492, 16510874

(5) Beta-catenin recruits TRRAP/KAT5 HAT components
Pulldown experiments in colorectal cancer cells show an interaction between the C-terminal region of beta-catenin (ARM domains 11 and 12 through the C terminal) with a number of TRRAP-KAT5 HAT complex members including TRRAP, TIP49, p400 and KAT5 (TIP60), among others (Sierra et al, 2006; Bauer et al, 1998; Bauer et al, 2000; Feng et al, 2003). KAT5 and TIP49 have been shown to directly regulate WNT target genes in vivo and are associated with increased H4 acetylation (Bauer et al, 2000; Feng et al, 2003; Kim et al, 2005).
Reaction: KAT5 + TCF/LEF:CTNNB1 + TRRAP + RUVBL1 → TCF/LEF:CTNNB1:RUVBL1:TRRAP:KAT5
Location: nucleoplasm
Where:
  TCF/LEF:CTNNB1:RUVBL1:TRRAP:KAT5 = complex of KAT5, TCF/LEF:CTNNB1, TRRAP, RUVBL1
Evidence (PubMed): 15829968, 16510874, 11080158, 14695187, 9843967
Leads to: step 6

(6) KAT5 HAT complex acetylates TCF4 gene at histone H4
TIP49, TRRAP, TCF7L2 (TCF4) and KAT5 are present at the ITF-2 promoter in vivo in HEK293 cells as assessed by ChIP. Expression of a dominant negative form of TIP49 in rat epithelial cells is associated with a decrease in both histone H4 acetylation at the ITF-2 promoter and in ITF-2 gene expression. These results suggest that a TIP49-containing HAT complex may play a role in promoting WNT-responsive ITF-2 expression, although more functional studies will be required to elucidate the mechanism (Feng et al, 2003).
Reaction: TCF4 gene:nucleosome + 2 Ac-CoA → 2 CoA + TCF4 gene:acetyl H4 nucleosome
Location: nucleoplasm
Catalysed by: TCF/LEF:CTNNB1:RUVBL1:TRRAP:KAT5, histone acetyltransferase activity (EC 2.3.1.48)
Where:
  TCF4 gene:nucleosome = complex of ITF2 (TCF4) (DNA), Nucleosome (H3.1t)
  Nucleosome (H3.1t) = complex of 2 HIST1H4 (H4C1), 2 Histone H2B, 2 HIST3H3 (H3-4), 2 Histone H2A
  Histone H2B = any of HIST1H2BK, HIST3H2BB, HIST1H2BA (H2BC1), HIST1H2BC (H2BC4), HIST1H2BD (H2BC5), HIST1H2BL, HIST1H2BN, HIST1H2BM, HIST1H2BB (H2BC3), HIST1H2BH (H2BC9), HIST1H2BO, HIST2H2BE, HIST1H2BJ, H2BFS (H2BC12L)
  Ac-CoA = acetyl-CoA(4-)
  CoA = coenzyme A(4-)
  TCF4 gene:acetyl H4 nucleosome = complex of ITF2 (TCF4) (DNA), Acetyl H4- Nucleosome
  Acetyl H4- Nucleosome = complex of 2 Histone H2B, 2 AcK-HIST1H4 (H4C1), 2 HIST3H3 (H3-4), 2 Histone H2A
  AcK-HIST1H4 (H4C1): with N6-acetyl-L-lysine

(7) Beta-catenin recruits SMARCA4
SMARCA4, one of two ATPase components of SWI/SNF chromatin remodelling complexes, was identified in a two-hybrid screen for beta-catenin interactors that activate TCF/LEF-dependent transcription (Barker et al, 2001; Wilson and Roberts, 2011). SMARCA4 co-immunoprecipitates with beta-catenin when both tagged proteins are expressed in HEK293 cells; likewise, tagged SMARCA4 co-precipitates endogenous beta-catenin from a colon carcinoma cell line. Expression of SMARCA4 enhances the expression of a TCF reporter in a manner that depends on a functional ATPase domain, indicating a probable role for chromatin remodelling at WNT-responsive promoters (Barker et al, 2001). By ChIP, SMARCA4 and beta-catenin are associated with WNT-responsive promoters upon WNT pathway stimulation; this study also identified TERT, a telomerase reverse transcriptase, as SMARCA4-interacting protein that is present at WNT promoters (Park et al, 2009).
Reaction: SMARCA4 + TCF/LEF:CTNNB1 + TERT → TCF/LEF:CTNNB1:SMARCA4:TERT
Location: nucleoplasm
Where:
  TCF/LEF:CTNNB1:SMARCA4:TERT = complex of SMARCA4, TCF/LEF:CTNNB1, TERT
Evidence (PubMed): 11532957, 21654818, 19571879

(8) Beta-catenin recruits CBP/p300
CBP (CREB-binding protein) and the closely related p300 are histone acetyltransferases that are recruited to WNT-responsive promoters through interactions with the C-terminal half of beta-catenin (Hecht et al, 2000; Takemura and Moon, 2000; Sun et al, 2000). Although recruitment is WNT-signaling dependent and results in activation of several WNT target genes, the precise role of CBP and p300 is not yet clear. In Drosophila, recruitment of CBP can affect the acetylation of histones H3 and H4 up to 30kb away from WREs, possibly aided by the DNA bending induced by TCFs (Parker et al, 2008); in other instances, the intrinsic HAT activity has been shown to acetylate beta-catenin (Levy et al, 2004; Wolf et al, 2002), or to be dispensable for the transcriptional activation activity of CBP/p300 at WREs (Hecht et al, 2000).
Reaction: TCF/LEF:CTNNB1 + CBP/p300 → TCF/LEF:CTNNB1:CBP/p300
Location: nucleoplasm
Where:
  CBP/p300 = any of CREBBP, EP300
  TCF/LEF:CTNNB1:CBP/p300 = complex of TCF/LEF:CTNNB1, CBP/p300
Evidence (PubMed): 18160704, 11050151, 10769018, 15060161, 10775268, 11973335

(9) Beta-catenin recruits CDC73 and LEO1
The C-terminal region of beta-catenin (ARM repeat 12 through the C-terminal domain) interacts directly with CDC73/Parafibromin, a component of the PAF1 complex (Mosimann et al, 2006). PAF1 is a conserved protein complex that affects aspects of RNA polymerase II transcription including histone modification, transcription elongation and RNA 3' end formation, among others (reviewed in Tomson and Arndt, 2013). In humans, the PAF1 complex consists of CDC73, PAF1, LEO1, CTR9, RTF1 and WDR61. Endogenous beta-catenin from HEK293 and HeLa cells can be co-immunoprecipitated with either CDC73 or LEO1, suggesting that the whole PAF1 complex may be associated with beta-catenin in vivo (Mosimann et al, 2006). The interaction between beta-catenin and CDC73 may be regulated by SHP2-mediated dephosphorylation of CDC73 (Takahashi et al, 2011). Overexpression of CDC73 stimulates expression of a WNT-responsive reporter in HEK293 cells; this enhancement is abrogated when hPYGO2 is depleted or the interaction between beta-catenin and BCL9 is disrupted. These results, which suggest that BCL9-PYGO may act in parallel to CDC73, are supported by the observation that CDC73 and beta-catenin coprecipitate with BCL9 and PYGO2 in HEK293 cells (Mosimann et al, 2006). CDC73 is frequently mutated in parathyroid carcinomas, and these tumors demonstrate aberrant WNT signaling (Juhlin et al, 2009).
Reaction: TCF/LEF:CTNNB1 + CDC73 + LEO1 → TCF/LEF:CTNNB1:PAF1-like complex
Location: nucleoplasm
Where:
  TCF/LEF:CTNNB1:PAF1-like complex = complex of TCF/LEF:CTNNB1, CDC73, LEO1
Evidence (PubMed): 21726809, 19148484, 16630820, 22982193

Genes (sub-pathways included) (62): ASH2L, AXIN2, BCL9, BCL9L, CDC73, CREBBP, CTNNB1, DPY30, EP300, H2AB1, H2AC14, H2AC18, H2AC20, H2AC4, H2AC6, H2AC7, H2AJ, H2AX, H2AZ2, H2BC1, H2BC11, H2BC12, H2BC12L, H2BC13, H2BC14, H2BC15, H2BC17, H2BC21, H2BC26, H2BC3, H2BC4, H2BC5, H2BC9, H3-3A, H3-4, H3C1, H3C15, H4C1, HDAC1, KAT5, KMT2B, LEF1, LEO1, MEN1, MYC, PYGO1, PYGO2, RBBP5, RUNX3, RUVBL1, SMARCA4, TCF4, TCF7, TCF7L1, TCF7L2, TERT, TLE1, TLE2, TLE3, TLE4, TRRAP, WDR5